ZBTB1 (Homo sapiens): relations recorded in Comparative Toxicogenomics Database
This database curates links between chemicals and genes. Its gene-to-gene pairs are inferred by rule, often only because both genes are linked to the same chemical, so the cited papers may not show a direct effect.

ZBTB1 has its expression controlled by INS [PMID 28628672]; NOG [PMID 27188386].
ZBTB1 is affected by (-)-demecolcine [PMID 23649840]; 2,3,7,8-tetrachlorodibenzodioxine [PMID 20106945, 21570461, 21632981, 22298810, 24680724, 32109520]; 2-deoxy-D-glucose [PMID 33770205]; 3,4-dichloroaniline [PMID 24172598]; 3-isobutyl-1-methyl-7H-xanthine [PMID 28628672]; 4,4'-sulfonyldiphenol [PMID 28628672]; Arsenic Trioxide [PMID 18231732]; Copper [PMID 20971185]; FR900359 [PMID 37730182]; Mercury [PMID 16823088]; N(alpha)-methyl-L-tryptophan [PMID 31054353]; Zinc deficiency [PMID 18593933]; aflatoxin B1 [PMID 27153756]; aristolochic acid A [PMID 33212167]; belinostat [PMID 27188386]; benzo[a]pyrene [PMID 20064835, 20106945, 27901495]; benzo[a]pyrene diol epoxide I [PMID 19150397]; butanal [PMID 26079696]; cadmium dichloride [PMID 33770205]; caffeine [PMID 35688186]; clorgyline [PMID 19691856]; cobalt dichloride [PMID 19376846]; coumarin [PMID 35688186]; coumestrol [PMID 19167446]; dexamethasone [PMID 28628672].
ZBTB1 is affected by dicrotophos [PMID 28302478]; diuron [PMID 24172598]; dorsomorphin [PMID 27188386]; formaldehyde [PMID 20655997, 23649840]; geraniol [PMID 27683099]; indometacin [PMID 28628672]; leflunomide [PMID 28988120]; methylmercury chloride [PMID 23179753, 27188386]; methylparaben [PMID 31745603]; panobinostat [PMID 33770205]; phenylmercury acetate [PMID 26272509, 27188386]; quercetin [PMID 21632981]; sodium dichromate [PMID 17685462]; trichostatin A [PMID 24935251, 28542535]; valproic acid [PMID 22083351, 23179753, 24935251, 25979313, 27188386, 28001369 and 1 more]; vanadyl sulfate [PMID 16330358]; vorinostat [PMID 22083351, 27188386, 33770205].